Organism: Mycobacterium bovis (strain ATCC BAA-935 / AF2122/97)

Sub-pathway: (S)-tetrahydrodipicolinate from L-aspartate
Step 1 of 4: Aspartokinase, gene ask (BQ2027_MB3736C), UniProt P0A4Z9, EC 2.7.2.4
  L-aspartate + ATP = 4-phospho-L-aspartate + ADP [RHEA:23776]
  Regulation: Feedback inhibition by lysine and threonine.
  Function: Catalyzes the phosphorylation of the beta-carboxyl group of aspartic acid with ATP to yield 4-phospho-L-aspartate, which is involved in the branched biosynthetic pathway leading to the biosynthesis of amino acids lysine, threonine, isoleucine and methionine.
Step 2 of 4: Aspartate-semialdehyde dehydrogenase, gene asd (BQ2027_MB3735C), UniProt P0A543, EC 1.2.1.11
  L-aspartate 4-semialdehyde + phosphate + NADP(+) = 4-phospho-L-aspartate + NADPH + H(+) [RHEA:24284]
  Function: Catalyzes the NADPH-dependent formation of L-aspartate-semialdehyde (L-ASA) by the reductive dephosphorylation of L-aspartyl-4-phosphate.
  Evidence for the pathway: by sequence model
Step 3 of 4: 4-hydroxy-tetrahydrodipicolinate synthase, gene dapA (BQ2027_MB2774C), UniProt P63946, EC 4.3.3.7
  L-aspartate 4-semialdehyde + pyruvate = (2S,4S)-4-hydroxy-2,3,4,5-tetrahydrodipicolinate + H2O + H(+) [RHEA:34171]
  Location: Cytoplasm
  Function: Catalyzes the condensation of (S)-aspartate-beta-semialdehyde [(S)-ASA] and pyruvate to 4-hydroxy-tetrahydrodipicolinate (HTPA).
  Evidence for the pathway: by sequence model
Step 4 of 4: 4-hydroxy-tetrahydrodipicolinate reductase, gene dapB (BQ2027_MB2795C), UniProt Q7TXX0, EC 1.17.1.8
  (S)-2,3,4,5-tetrahydrodipicolinate + NAD(+) + H2O = (2S,4S)-4-hydroxy-2,3,4,5-tetrahydrodipicolinate + NADH + H(+) [RHEA:35323]
  (S)-2,3,4,5-tetrahydrodipicolinate + NADP(+) + H2O = (2S,4S)-4-hydroxy-2,3,4,5-tetrahydrodipicolinate + NADPH + H(+) [RHEA:35331]
  Location: Cytoplasm
  Function: Catalyzes the conversion of 4-hydroxy-tetrahydrodipicolinate (HTPA) to tetrahydrodipicolinate.
  Evidence for the pathway: by sequence model

Sub-pathway: LL-2,6-diaminopimelate from (S)-tetrahydrodipicolinate (succinylase route)
Step 1 of 3: 2,3,4,5-tetrahydropyridine-2,6-dicarboxylate N-succinyltransferase, gene dapD (BQ2027_MB1233C), UniProt Q7U0E7, EC 2.3.1.117
  (S)-2,3,4,5-tetrahydrodipicolinate + succinyl-CoA + H2O = (S)-2-succinylamino-6-oxoheptanedioate + CoA [RHEA:17325]
  Location: Cytoplasm
  Function: Catalyzes the conversion of the cyclic tetrahydrodipicolinate (THDP) into the acyclic N-succinyl-L-2-amino-6-oxopimelate using succinyl-CoA.
  Evidence for the pathway: by sequence model

Sub-pathway: DL-2,6-diaminopimelate from LL-2,6-diaminopimelate
Step 1 of 1: Diaminopimelate epimerase, gene dapF (BQ2027_MB2745C), UniProt P63898, EC 5.1.1.7
  (2S,6S)-2,6-diaminopimelate = meso-2,6-diaminopimelate [RHEA:15393]
  Location: Cytoplasm
  Evidence for the pathway: by sequence model

Sub-pathway: L-lysine from DL-2,6-diaminopimelate
Step 1 of 1: Diaminopimelate decarboxylase, gene lysA (BQ2027_MB1325), UniProt P0A5M5, EC 4.1.1.20
  meso-2,6-diaminopimelate + H(+) = L-lysine + CO2 [RHEA:15101]
  Cofactors: pyridoxal 5'-phosphate
  Function: Specifically catalyzes the decarboxylation of meso-diaminopimelate (meso-DAP) to L-lysine.
  Evidence for the pathway: by sequence model

Pathway: L-lysine biosynthesis via DAP pathway (amino-acid biosynthesis) in Mycobacterium bovis (strain ATCC BAA-935 / AF2122/97).
